Reaction: R group 2 Coenzyme A homo sapiens + R group 4 Coenzyme A homo sapiens = 2 Rtotalcoa c
Not balanced or not checked.
Compounds:
- R group 2 Coenzyme A homo sapiens (MNXM2278; biggM:R2coa_hs), C22H31N7O17P3S*, charge -4, SMILES [*]C(=O)SCCNC(=O)CCNC(=O)[C@H](O)C(C)(C)COP(=O)([O-])OP(=O)([O-])OC[C@H]1O[C@@H](N2C=NC3=C2N=CN=C3N)[C@H](O)[C@@H]1OP(=O)([O-])[O-]
- R group 4 Coenzyme A homo sapiens (MNXM4799; biggM:R4coa_hs)
- Rtotalcoa c (MNXM4801; biggM:Rtotalcoa), C22H31N7O17P3S*, charge -4, SMILES [*]C(=O)SCCNC(=O)CCNC(=O)[C@H](O)C(C)(C)COP(=O)([O-])OP(=O)([O-])OC[C@H]1O[C@@H](N2C=NC3=C2N=CN=C3N)[C@H](O)[C@@H]1OP(=O)([O-])[O-]

The same reaction in each source database:
- BiGG: 2 Rtotal2coa c = R group 2 Coenzyme A homo sapiens + R group 4 Coenzyme A homo sapiens

Names: R total flux 2 position

Source identifiers: BiGG RTOT_2
MetaNetX MNXR104111
